# Polycomb repressive complex 1, RING2-PCGF4-CBX2-PHC2 variant
Organism: Homo sapiens
Complex Portal accession: CPX-7542
Also called: Canonical PRC1 complex; cPRC1.4 complex; RING1B-BMI1-CBX2-PHC2 complex

E3 ubiquitin-protein ligase that acts as a transcriptional repressor by mediating the monoubiquitination of Lys-119 of histone H2A, compacting chromatin, stalling RNA polymerase II and transcriptionally silencing genes critical for development. CBX2 stably binds to mitotic chromosomes, recruiting the canonical PRC1 components and this may be involved in chromosomal segregation and instability. CBX2 may recognize H3K27me3 in the chromatin but this may not be the main driver of its interaction with chromatin.

Properties: The RNF2 and PCGF components associate through extensive contacts between partially hydrophilic surfaces of their RING fingers, forming a heterodimeric RING ubiquitin ligase. The Ub-like motif in RNF2 binds the CBX protein. Ub-like motifs of PCGF2/4 proteins bind PHC family members. PRC1 aggregates may form in a cooperativity-driven, hierarchical manner, for example through heterodimerization of RING1-RNF2. MBT domain (IPR004092) proteins are often found associated with these complexes.

Gene Ontology: PRC1 complex (GO:0035102); heterochromatin formation (GO:0031507); negative regulation of DNA-templated transcription (GO:0045892); histone ubiquitin ligase activity (H2A-K119 specific) (GO:0140862); chromatin (GO:0000785)

Components:
BMI1 (Polycomb complex protein BMI-1, UniProt P35226)
CBX2 (Chromobox protein homolog 2, UniProt Q14781)
PHC2 (Polyhomeotic-like protein 2, UniProt Q8IXK0)
RNF2 (E3 ubiquitin-protein ligase RING2, UniProt Q99496)

EC: 2.3.2.27
PDB structures: 7ND1, 2H0D
Evidence: biological system reconstruction evidence based on inference from background scientific knowledge used in manual assertion (ECO:0005547)
References: PMID 22325352, PMID 28087428, PMID 34009336, PMID 34680880